(Gal)1 (GalNAc)2 (GlcNAc)1 (Kdn)1 (LFuc)4
KEGG glycan G10463

Properties
- Mass: 1624.5
- Composition: (Gal)1 (GalNAc)2 (GlcNAc)1 (Kdn)1 (LFuc)4

Cross-references
- CCSD
- GlyTouCan: G10222CJ
- JCGGDB: JCGG-STR015367

References
- Fontaine MD et al. Structure of six 3-deoxy-D-glycero-D-galacto-nonulosonic acid(Kdn)-containing oligosaccharide-alditols released from oviduct secretions of Ambystoma maculatum. Characterization of the sequence fucosyl(alpha 1-2)[fucosyl(alpha 1-3)]fucosyl(alpha 1-4)-3-deoxy-D-glycero-D-galacto-nonulosonic acid. Eur J Biochem 231:424-33 (1995) PMID:7635154
